# amiloride-sensitive sodium channel subunit delta
KEGG ortholog K04826
Symbol: SCNN1D, ENACD

## Functional classification
- KEGG Orthology (KO) > Brite Hierarchies > Protein families: signaling and cellular processes > Ion channels
- Ion channels > Ligand-gated channels > Epithelial sodium channel (ENaC)

## Genes in model organisms
- Homo sapiens (human): SCNN1D

## Cross-references
- GO: 0015280
- TC: 1.A.6.1.1

## References
- Ji HL et al. Delta-subunit confers novel biophysical features to alpha beta gamma-human epithelial sodium channel (ENaC) via a physical interaction. J Biol Chem 281:8233-41 (2006) PMID:16423824
